Organism: Mycobacterium bovis (strain ATCC BAA-935 / AF2122/97)

Member: Galactokinase, gene galK (BQ2027_MB0636), UniProt Q7U1L7, EC 2.7.1.6
  alpha-D-galactose + ATP = alpha-D-galactose 1-phosphate + ADP + H(+) [RHEA:13553]
  Location: Cytoplasm
  Evidence for the pathway: by sequence model

Pathway: galactose metabolism (carbohydrate metabolism) in Mycobacterium bovis (strain ATCC BAA-935 / AF2122/97).
